# Glycine regulon

Organism: Bacillus licheniformis DSM 13
Source: RegPrecise 3
Regulator type: RNA regulatory element
Size: 3 genes in 1 operons
Method: comparative genomics reconstruction; positions are relative to the first gene's start codon

Regulated operons:
- gcvT-gcvP1-gcvP2. Element: AATGACGGCAAGGGG... at -350 (score 49.6); TTGACGCAACTCTGG... at -250 (score 38). Genes: gcvT (BLi02631): Aminomethyltransferase (glycine cleavage system T protein) (EC 2.1.2.10); gcvP1 (BLi02630): Glycine dehydrogenase [decarboxylating] (glycine cleavage system P1 protein) (EC 1.4.4.2); gcvP2 (BLi02629): Glycine dehydrogenase [decarboxylating] (glycine cleavage system P2 protein) (EC 1.4.4.2).

Biological process: Glycine metabolism
Effector: Glycine
Regulator family: RF00504
Regulog: Glycine - Bacillales
